Organism: Saccharomyces cerevisiae S288C
Source: YHTP2008, clusters from affinity purification and mass spectrometry

Subunits:
- CHS1
- COX20

Complex: High-throughput cluster 270